Cross Talk Between p53 and mTOR Pathways in Response to Physiological and Genotoxic Stresses
The Cross Talk Between p53 and mTOR Pathways in Response to Physiological and Genotoxic Stresses. Danrui Cui, et al. Front Cell Dev Biol. 2021;9:775507. PMC8638743, F2

Regulation of p53 activity by the mTOR pathway. The PI3K/AKT/mTOR pathway regulates the activity of p53 at multiple levels, such as translational and post-translational levels, etc. The mTOR pathway is able to either positively or negatively regulate p53 activity in a cell type and stress-dependent manner. See text for details (Red arrow: to promote p53 activity; green arrow: to suppress p53 activity).

Text mining of the figure suggests these Homo sapiens genes: PTEN, MDM4, MDM2, MTOR
Text mining of the figure suggests these Mus musculus genes: Pten, Mdm4, Mdm2, Mtor
